Phylogeny of the Apicomplexa and their close relatives depicting the putative phylogenetic position of the corallicolids and their unique plastid
Corallicolids: The elusive coral-infecting apicomplexans. Patrick J. Keeling, et al. PLoS Pathog. 2021 Sep;17(9):e1009845. PMC8445434, F2

A summary of the distribution of plastids, photosynthesis, and plastid genomes is plotted on the tree (the Chromera plastid genome is shown linear, and the dinoflagellate plastid genomes are fragmented into many small chromosomes). The presence of 4 genes involved in chlorophyll synthesis (acsF, chlL, chlN, and chlB) on the corallicolid plastid genome are shown in dark green on a simplified plastid map. The putative function of these enzymes in the chlorophyll synthesis pathway is presented. All other enzymes in this pathway (chlM, chlG, and dvr) are ancestrally plastid-targeted proteins that are encoded by nuclear genes (so their presence in corallicolids remains to be tested as genomic data are not yet available). DPOR, dark-operative protochlorophyllide reductase; RNAP, RNA polymerase.
